Schematic model of the S
Spiroplasma eriocheiris Adhesin-Like Protein (ALP) Interacts with Epidermal Growth Factor (EGF) Domain Proteins to Facilitate Infection. Libo Hou, et al. Front Cell Infect Microbiol. 2017;7:13. PMC5266718, F8

A schematic model of the S. eriocheiris ALP interaction with the EGF domain protein to facilitate bacterial infection of the host cell when the EGFR pathway was effected by ALP. On the left is the normal EGFR pathway, and on the right is the main EGFR signaling like RhoA/ROCK (Rho kinase), MEK (MAPK/ERK kinase)/ERK (extracellularsignal-regulated kinase), etc. were decreased duo to competitive binding of ALP to EGF. The small GTPase RhoA has been identified as a negative regulator of EGFR endocytosis via its effector Rho kinase (ROCK). The fibulin7 protein duo to has servels EGF domain act as an adhesion sites of the bacteria. For abbreviations and explanations, see the text.

Text mining of the figure suggests these Homo sapiens genes: EGFR, EGF, RHOA
Text mining of the figure suggests these Mus musculus genes: Egfr, Egf, alp, ras, Rhoa
